Isatin
Canis lupus familiaris, Comparative Toxicogenomics Database, MeSH D007510

Interactions in context:
- DHRS4 protein results in increased reduction of Isatin (PMID 17827741)
